MNXR130197: kanamycin kinase

Reaction: a butirosin (MNXM1107935) + ATP (MNXM3) = Butirosin 3'-phosphate (MNXM167347) + ADP (MNXM40333)
Not balanced or not checked.
EC numbers: 2.7.1.95 (kanamycin kinase)

The same reaction in each source database:
- SABIO-RK 10978: ATP + Butirosin = ADP + Butirosin 3'-phosphate
